PPP3CC (Homo sapiens): relations recorded in Comparative Toxicogenomics Database
This database curates links between chemicals and genes. Its gene-to-gene pairs are inferred by rule, often only because both genes are linked to the same chemical, so the cited papers may not show a direct effect.

PPP3CC has its expression controlled by NOG [PMID 27188386].
PPP3CC is affected by (-)-epigallocatechin 3-gallate [PMID 22079256]; 17beta-hydroxy-5alpha-androstan-3-one [PMID 29581250]; 2-methylcholine [PMID 21179406]; 5-aza-2'-deoxycytidine [PMID 23300844]; CGP 52608 [PMID 28238834]; Copper [PMID 30911355]; Enterolactone [PMID 19167446]; Glyphosate [PMID 31295307]; Lactic Acid [PMID 30851411]; N(alpha)-methyl-L-tryptophan [PMID 31054353]; S-(1,2-dichlorovinyl)-L-cysteine [PMID 35811015]; aflatoxin B1 [PMID 30157460]; benzo[a]pyrene [PMID 27901495]; bis(2-ethylhexyl) phthalate [PMID 31163220]; bisphenol A [PMID 31601247]; cannabidiol [PMID 27714895, 27932991]; chelator [PMID 30911355]; cisplatin [PMID 23300844, 27392435]; clothianidin [PMID 31626844]; cobalt dichloride [PMID 19376846]; coumestrol [PMID 19167446]; curcumin [PMID 17198877]; cyclosporin A [PMID 20106945, 25562108]; dorsomorphin [PMID 27188386]; doxorubicin [PMID 29385562, 29803840].
PPP3CC is affected by ethylparaben [PMID 37690743]; fulvestrant [PMID 31601247]; hydrogen peroxide [PMID 23410634]; leflunomide [PMID 28988120, 29427785]; lipopolysaccharide [PMID 35811015]; menadione [PMID 23410634]; methotrexate [PMID 21678067]; paracetamol [PMID 26690555]; phenobarbital [PMID 19159669]; phenylmercury acetate [PMID 26272509, 27188386]; potassium chromate [PMID 22079256]; tert-butyl hydroperoxide [PMID 23410634]; urethane [PMID 28818685]; valproic acid [PMID 23179753, 24383497, 25979313, 26272509, 27188386, 28001369].
PPP3CC is in a complex with RORA.